# Module M63: D-galactonate catabolic process

Organism: Escherichia coli str. K-12 substr. MG1655
Source: Abasy Atlas
Method: natural decomposition of the regulatory network into locally independent modules

Genes:
- dgoA: 2-oxo-3-deoxygalactonate 6-phosphate aldolase
- dgoD: D-galactonate dehydratase
- dgoK: 2-dehydro-3-deoxygalactonate kinase
- dgoR: predicted DNA-binding transcriptional regulator
- dgoT: galactonate transporter

Enriched processes: D-galactonate catabolic process (GO:0034194, q = 3.7e-07)
